UvrABC system protein B (uvrB, b0779, UniProt P0A8F8)

Organism: Escherichia coli K-12 MG1655
General function: SOS response
Specific function: The UvrABC repair system catalyzes the recognition and processing of DNA lesions. A damage recognition complex composed of 2 UvrA and 2 UvrB subunits scans DNA for abnormalities. Upon binding of the UvrA(2)B(2) complex to a putative damaged site, the DNA wraps around one UvrB monomer. DNA wrap is dependent on ATP binding by UvrB and probably causes local melting of the DNA helix, facilitating insertion of UvrB beta-hairpin between the DNA strands. Then UvrB probes one DNA strand for the presence of a lesion. If a lesion is found the UvrA subunits dissociate and the UvrB-DNA preincision complex is formed. This complex is subsequently bound by UvrC and the second UvrB is released. If no lesion is found, the DNA wraps around the other UvrB subunit that will check the other stand for damage.

Gene Ontology
Function: ATP binding; cytoplasm; DNA binding; excinuclease ABC activity; excinuclease repair complex; helicase activity; nucleotide-excision repair; SOS response